Organism: Thermoplasma volcanium (strain ATCC 51530 / DSM 4299 / JCM 9571 / NBRC 15438 / GSS1)

Sub-pathway: CO(2) and NH(3) from carbamoyl phosphate
Step 1 of 1: Carbamate kinase, gene arcC (TV0260), UniProt Q97C45, EC 2.7.2.2
  hydrogencarbonate + NH4(+) + ATP = carbamoyl phosphate + ADP + H2O + H(+) [RHEA:10152]
  Location: Cytoplasm

Pathway: carbamoyl phosphate degradation (metabolic intermediate metabolism) in Thermoplasma volcanium (strain ATCC 51530 / DSM 4299 / JCM 9571 / NBRC 15438 / GSS1).
